Pathway figure: Metabolic labeling pathway
Paper: Isotopic Labeling and Quantitative Proteomics of Acetylation on Histones and Beyond. Peder J. Lund, et al. Methods Mol Biol. 2019;1977:43-70. PMC6543536, F1

Caption: Acetyl-CoA is produced in the mitochondria from glucose and fatty acids. Mitochondrial acetyl-CoA then enters the tricarboxylic acid (TCA) cycle to produce citrate, which is exported out of the mitochondria into the cytoplasm and nucleus. Citrate is converted back into acetyl-CoA for use in acetylating cytoplasmic and nuclear proteins. Acetate also contributes to both the cytoplasmic and nuclear pool of acetyl-CoA, and is incorporated into acetylation of proteins. The cartoon cell matter were slightly modified from Servier Medical Art [].
